Kinetic measurements of one enzymatic reaction
Pyrococcus furiosus: alcohol dehydrogenase (EC 1.1.1.1), adhA (O73949). Source: Genetic and biochemical characterization of a short-chain alcohol dehydrogenase from the hyperthermophilic archaeon Pyrococcus furiosus (PMID 11358525).
  - forward direction; recombinant; pH 10.5, 70 °C; concentration(NADP+) 0.00028 M, Km(2-Pentanol) 0.0608 ± 0.0029 M, Km(NADP+) 8e-05 ± 1e-05 M, Vmax 0.0007767 ± 4.5e-05 katal g^-1, kcat/Km(2-Pentanol) 300 M^-1 s^-1, concentration(2-Pentanol) 0.25 M

Reaction: NADP+ + 2-Pentanol <-> H+ + NADPH + 2-Pentanone (SABIO-RK)